Protein: SERPINA3 (serpin family A member 3)
Species: Homo sapiens
Database: PhosphoSitePlus regulatory sites
Protein type: Secreted; Secreted, signal peptide
UniProt: P01011

Modified sites with a known effect (5):
- K235 acetylation: QSRFYLSkKKWVMVP | domain Serpin | function: molecular association, regulation | other binding: DNA (induced) | PMID 7782318
- K236 acetylation: SRFYLSKkKWVMVPM | domain Serpin | function: molecular association, regulation | other binding: DNA (induced) | PMID 7782318
- K237 acetylation: RFYLSKKkWVMVPMM | domain Serpin | function: molecular association, regulation | other binding: DNA (induced) | PMID 7782318
- K416 acetylation: QNIFFMSkVTNPKQA | domain Serpin | function: molecular association, regulation | other binding: DNA (induced) | PMID 7782318
- K421 acetylation: MSKVTNPkQA_____ | function: molecular association, regulation | other binding: DNA (induced) | PMID 7782318
